FBXL21P (F-box and leucine rich repeat protein 21, pseudogene)
Homo sapiens, PhosphoSitePlus regulatory sites

Protein type: UBIQUITIN LIGASE; Ubiquitin ligase
UniProt: Q9UKT6

Modified sites with a known effect (1):
- T33 phosphorylation: FYSSLNQtHTHTVLL | function: protein degradation; molecular association, regulation; ubiquitination | protein binding: CUL1 (induced) | note: induces telethonin ubiquitination and degradation | PMID 32937135
